EC 3.7.1.3: kynureninase (BRENDA) (part 2 of 3)
Reaction: L-kynurenine + H2O = anthranilate + L-alanine

Inhibitors (-) (continued):
- Semicarbazide (1 mM); Pseudomonas marginalis [Moriguchi 1973b]
- Sodium borohydride; Neurospora crassa, Pseudomonas marginalis [Tanizawa 1976, Soda 1979]
- tryptamine (competitive inhibition, 10 mM); Neurospora crassa [Jacoby 1953a]

Ki:
- 0.000005 mM for 3-hydroxydeaminokynurenine; Homo sapiens [Walsh 2003]
- 0.000027 mM for (S)-(2-aminophenyl)-L-cysteine S,S-dioxide; Pseudomonas fluorescens [Heiss 2003]
- 0.00003 mM for S-(2-aminophenyl)-L-cysteine dioxide (wild-type enzyme, pH 8.0, 37°C); Pseudomonas fluorescens [Phillips 2014]
- 0.00004 mM for 3-hydroxydeaminokynurenine; Rattus norvegicus [Walsh 2003]
- 0.000055 mM for (4R)-5-bromodihydro-L-kynurenine; Pseudomonas fluorescens [Heiss 2003]
- 0.0001 mM for 3,7-dihydroxy-deamino-DL-kynurenine (pH 7.9, at 37ºC); Homo sapiens [Walsh 2002]
- 0.0001 mM for 3-hydroxydeaminokynurenine; Pseudomonas fluorescens [Walsh 2003]
- 0.00017 mM for (4S)-5-bromodihydro-L-kynurenine; Pseudomonas fluorescens [Heiss 2003]
- 0.00025 mM for 3,5-dihydroxydeaminokynurenine; Homo sapiens [Walsh 2003]
- 0.0003 mM for (S)-(2-amino-4-bromophenyl)-L-cysteine S,S-dioxide; Pseudomonas fluorescens [Heiss 2003]
- 0.0004 mM for (S)-(2-amino-5-bromophenyl)-L-cysteine S,S-dioxide; Pseudomonas fluorescens [Heiss 2003]
- 0.00092 mM for S-(2-aminophenyl)-L-cysteine dioxide (enzyme mutant Y226F, pH 8.0, 37°C); Pseudomonas fluorescens [Phillips 2014]
- 0.005 mM for 2-amino-(4-oxo-4-naphthyl)-butyric acid (at 37ºC, pH 7.5); Pseudomonas fluorescens [Fitzgerald 2001]
- 0.01 mM for (2S)-2-amino-4-oxo-4-phenylbutanoic acid (reaction of L-kynurenine with the enzyme); Pseudomonas fluorescens [Gawandi 2004]
- 0.01 mM for 3-methoxydeaminokynurenine; Pseudomonas fluorescens [Walsh 2003]
- 0.01 mM for beta-benzoyl-L-alanine (at 25ºC, pH 7.8); Pseudomonas fluorescens [Gawandi 2004]
- 0.012 mM for D-kynurenine; Homo sapiens [Walsh 2003]
- 0.012 mM for D-kynurenine (pH 7.9, at 37ºC); Homo sapiens [Walsh 2002]
- 0.012 mM for deaminokynurenine; Pseudomonas fluorescens [Walsh 2003]
- 0.015 mM for 3-methoxydeaminokynurenine; Homo sapiens [Walsh 2003]
- 0.02 mM for L-kynurenine; Homo sapiens [Walsh 2003]
- 0.02 mM for L-kynurenine (pH 7.9, at 37ºC, at low substrate concentrations); Homo sapiens [Walsh 2002]
- 0.022 mM for 2-amino-(4-oxo-4-naphthyl)-butyric acid (at 37ºC, pH 7.5); Homo sapiens [Fitzgerald 2001]
- 0.0349 mM for amino-(1-oxo-2,3-dihydro-1H-inden-2-yl)-acetic acid (at 37ºC, pH 7.5); Pseudomonas fluorescens [Fitzgerald 2001]
- 0.045 mM for amino-(1-oxo-2,3-dihydro-1H-inden-2-yl)-acetic acid (at 37ºC, pH 7.5); Homo sapiens [Fitzgerald 2001]
- 0.055 mM for L-kynurenine (pH 7.9, at 37ºC, at higher levels of substrate); Homo sapiens [Walsh 2002]
- 0.077 mM for amino-(4-oxo-3,4-dihydro-2H-chromen-3-yl)-acetic acid (at 37ºC, pH 7.5); Homo sapiens [Fitzgerald 2001]
- 0.162 mM for amino-(4-oxo-3,4-dihydro-2H-chromen-3-yl)-acetic acid (at 37ºC, pH 7.5); Pseudomonas fluorescens [Fitzgerald 2001]
- 0.17 mM for amino-(1-oxo-1,2,3,4-tetrahydro-2-naphthalenyl)-acetic acid (at 37ºC, pH 7.5); Pseudomonas fluorescens [Fitzgerald 2001]
- 0.175 mM for 2-amino-4-(3-methoxyphenyl)-4-oxobutanoic acid; Rattus norvegicus [Walsh 2003]
- 0.227 mM for amino-(1-oxo-1,2,3,4-tetrahydro-2-naphthalenyl)-acetic acid (at 37ºC, pH 7.5); Homo sapiens [Fitzgerald 2001]

KM:
- kinetic analysis of kynurenine analogues, overview; Homo sapiens, Pseudomonas fluorescens [Maitrani 2013]
- 0.0018 mM for pyridoxal 5'-phosphate; Sus scrofa [Tanizawa 1979d]
- 0.003 mM for 3-hydroxy-L-kynurenine; Neurospora crassa, Homo sapiens [Jacoby 1953b, Soda 1979, Walsh 2003]
- 0.0035 mM for L-kynurenine (pH 8.0, 37°C, mutant enzyme S36A); Pseudomonas fluorescens [Phillips 2019]
- 0.0039 mM for 3-hydroxy-L-kynurenine; Aspergillus niger [Shetty 1975]
- 0.0046 mM for 3-hydroxy-L-kynurenine; Penicillium roqueforti [Shetty 1975]
- 0.005 mM for 3-hydroxy-L-kynurenine; Rattus norvegicus [Walsh 2003]
- 0.006 mM for kynurenine; Neurospora crassa [Jacoby 1953b, Soda 1979]
- 0.0067 mM for 3-hydroxy-L-kynurenine; Rhizopus stolonifer [Shetty 1975]
- 0.0067 mM for L-kynurenine (constitutive enzyme); Saccharomyces cerevisiae [Soda 1979]
- 0.008 mM for beta-benzoyl-L-alanine (at 25ºC, pH 7.8); Pseudomonas fluorescens [Gawandi 2004]
- 0.009 mM for beta-benzoyl-L-alanine (pH 8.0, 37°C, wild-type enzyme); Pseudomonas fluorescens [Phillips 2019]
- 0.01 mM for kynurenine; Penicillium roqueforti [Shetty 1975]
- 0.011 mM for 5-bromo-L-kynurenine; Pseudomonas fluorescens [Heiss 2003]
- 0.011 mM for L-kynurenine (pH 8.0, 37°C, mutant enzyme Y226F); Pseudomonas fluorescens [Phillips 2019]
- 0.013 mM for L-3-hydroxykynurenine; Rattus norvegicus, Sus scrofa [Stevens 1985, Tanizawa 1979d, Okuno 1991]
- 0.018 mM for L-3-hydroxykynurenine; Suncus murinus [Okuno 1991]
- 0.018 mM for L-kynurenine; Neurospora crassa, Xanthomonas arboricola pv. pruni [Tanizawa 1976, Soda 1979]
- 0.025 mM for kynurenine; Rhizopus stolonifer [Shetty 1975]
- 0.025 mM for L-kynurenine; Pseudomonas fluorescens [Heiss 2003]
- 0.025 mM for L-kynurenine (pH 8.0, 37°C, wild-type enzyme); Pseudomonas fluorescens [Phillips 2019]
- 0.0283 mM for 3-hydroxy-DL-kynurenine; Homo sapiens [Lima 2007]
- 0.0283 mM for 3-hydroxy-L-kynurenine (wild type enzyme, in 30 mM potassium phosphate, pH 8.0, and 0.04 mM pyridoxal 5'-phosphate, at 37°C); Homo sapiens [Lima 2009]
- 0.03 mM for L-kynurenine (at 25ºC, pH 7.8); Pseudomonas fluorescens [Gawandi 2004]
- 0.034 mM for L-kynurenine (constitutive enzyme); Neurospora crassa [Soda 1979, Tanizawa 1979c]
- 0.035 mM for L-3-hydroxykynurenine; Neurospora crassa [Tanizawa 1976]
- 0.035 mM for L-kynurenine; Pseudomonas marginalis, Pseudomonas fluorescens [Moriguchi 1973b, Tanizawa 1979a, Soda 1979]
- 0.037 mM for L-3-hydroxykynurenine (constitutive enzyme); Neurospora crassa [Soda 1979, Tanizawa 1979c]
- 0.039-0.0714 mM for L-kynurenine; Pseudomonas fluorescens [Soda 1979]
- 0.0442 mM for 3-hydroxy-L-kynurenine (at 37ºC, pH 7.5); Homo sapiens [Fitzgerald 2001]
- 0.0442 mM for L-kynurenine; Pseudomonas fluorescens [Walsh 2003]
- 0.0442 mM for L-kynurenine (at 37ºC, pH 7.5); Pseudomonas fluorescens [Fitzgerald 2001]
- 0.048 mM for 5-fluoro-L-kynurenine; Pseudomonas fluorescens [Tanizawa 1979a]
- 0.05 mM for L-3-hydroxykynurenine; Pseudomonas fluorescens [Soda 1979]
- 0.067 mM for 4-fluoro-L-kynurenine; Pseudomonas fluorescens [Tanizawa 1979a]
- 0.067 mM for gamma-(o-aminophenyl)-L-homoserine; Pseudomonas fluorescens [Tanizawa 1979a]
- 0.071 mM for O-benzoyl-L-serine (pH 8.0, 37°C, mutant enzyme S36A); Pseudomonas fluorescens [Phillips 2019]
- 0.077 mM for L-3-hydroxykynurenine; Homo sapiens [Okuno 1991]
- 0.08 mM for kynurenine; Aspergillus niger [Shetty 1975]
- 0.16 mM for beta-benzoyl-L-kynurenine; Pseudomonas fluorescens [Tanizawa 1979a]
- 0.2 mM for 3-hydroxy-L-kynurenine; Pseudomonas fluorescens [Walsh 2003]
- 0.2 mM for 3-hydroxy-L-kynurenine (Km above 0.2 mM, mutant enzyme N333T, in 30 mM potassium phosphate, pH 8.0, and 0.04 mM pyridoxal 5'-phosphate, at 37°C); Homo sapiens [Lima 2009]
- 0.2 mM for L-3-hydroxykynurenine; Pseudomonas fluorescens, Pseudomonas marginalis [Tanizawa 1979a, Soda 1979]
- 0.2 mM for L-kynurenine; Rattus norvegicus [Carpenedo 1994]
- 0.22 mM for L-3-hydroxykynurenine; Xanthomonas arboricola pv. pruni [Soda 1979]
- 0.23 mM for O-benzoyl-L-serine (pH 8.0, 37°C, wild-type enzyme); Pseudomonas fluorescens [Phillips 2019]
- 0.24 mM for L-kynurenine; Sus scrofa, Rattus norvegicus [Tanizawa 1979d, Okuno 1991]
- 0.25 mM for L-kynurenine; Suncus murinus [Okuno 1991]
- 0.327 mM for L-kynurenine (mutant enzyme H102W/N333T, in 30 mM potassium phosphate, pH 8.0, and 0.04 mM pyridoxal 5'-phosphate, at 37°C); Homo sapiens [Lima 2009]
- 0.4 mM for L-kynurenine; Rattus norvegicus [Stevens 1985]
- 0.495 mM for L-kynurenine (wild type enzyme, in 30 mM potassium phosphate, pH 8.0, and 0.04 mM pyridoxal 5'-phosphate, at 37°C); Homo sapiens [Lima 2009]
- 0.499 mM for L-kynurenine (mutant enzyme N333T, in 30 mM potassium phosphate, pH 8.0, and 0.04 mM pyridoxal 5'-phosphate, at 37°C); Homo sapiens [Lima 2009]
- 0.5 mM for L-kynurenine; Rattus norvegicus [Walsh 2003]
- 0.51 mM for 3-hydroxy-L-kynurenine (Km above 0.51 mM, mutant enzyme S332G/N333T, in 30 mM potassium phosphate, pH 8.0, and 0.04 mM pyridoxal 5'-phosphate, at 37°C); Homo sapiens [Lima 2009]
- 0.51 mM for L-kynurenine (Km above 0.51 mM, mutant enzyme H102W/S332G/N333T, in 30 mM potassium phosphate, pH 8.0, and 0.04 mM pyridoxal 5'-phosphate, at 37°C); Homo sapiens [Lima 2009]
- 0.54 mM for L-3-hydroxykynurenine (constitutive enzyme); Saccharomyces cerevisiae [Soda 1979]
- 0.54 mM for L-kynurenine (mutant enzyme S332G/N333T, in 30 mM potassium phosphate, pH 8.0, and 0.04 mM pyridoxal 5'-phosphate, at 37°C); Homo sapiens [Lima 2009]
- 0.77 mM for L-kynurenine; Sus scrofa [Tanizawa 1979d]
- 1 mM for L-kynurenine; Homo sapiens [Okuno 1991]
- 11 mM for L-alanine; Neurospora crassa [Tanizawa 1979b]
- 2 mM for 3-bromo-L-kynurenine; Pseudomonas fluorescens [Heiss 2003]
- 2.2 mM for N'-formyl-L-kynurenine; Pseudomonas fluorescens, Pseudomonas marginalis [Tanizawa 1979a, Soda 1979]
- 2.4 mM for O-benzoyl-L-serine (pH 8.0, 37°C, mutant enzyme Y226F); Pseudomonas fluorescens [Phillips 2019]
- 3 mM for 3-hydroxy-L-kynurenine (pH 7.9, at 37ºC); Homo sapiens [Walsh 2002]
- 40 mM for L-ornithine; Neurospora crassa [Tanizawa 1979b]

kcat:
- 0.001 s-1 for beta-(4-trifluoromethylbenzoyl)-DL-alanine (at 37°C in 0.04 M potassium phosphate, pH 7.8); Pseudomonas fluorescens [Kumar 2010]
- 0.0039 s-1 for 3-hydroxy-L-kynurenine (kcat less than 0.0039 1/s, mutant enzyme N333T, in 30 mM potassium phosphate, pH 8.0, and 0.04 mM pyridoxal 5'-phosphate, at 37°C); Homo sapiens [Lima 2009]
- 0.0058 s-1 for L-kynurenine (enzyme mutant Y226F, pH 8.0, 37°C); Pseudomonas fluorescens [Phillips 2014]
- 0.0058 s-1 for L-kynurenine (pH 8.0, 37°C, mutant enzyme Y226F); Pseudomonas fluorescens [Phillips 2019]
- 0.007 s-1 for L-kynurenine (mutant enzyme H102W/N333T, in 30 mM potassium phosphate, pH 8.0, and 0.04 mM pyridoxal 5'-phosphate, at 37°C); Homo sapiens [Lima 2009]
- 0.0109 s-1 for 3-hydroxy-L-kynurenine (kcat less than 0.0109 1/s, mutant enzyme S332G/N333T, in 30 mM potassium phosphate, pH 8.0, and 0.04 mM pyridoxal 5'-phosphate, at 37°C); Homo sapiens [Lima 2009]
- 0.017 s-1 for L-kynurenine (mutant enzyme S332G/N333T, in 30 mM potassium phosphate, pH 8.0, and 0.04 mM pyridoxal 5'-phosphate, at 37°C); Homo sapiens [Lima 2009]
- 0.018 s-1 for L-kynurenine (Km above 0.51 mM, mutant enzyme H102W/S332G/N333T, in 30 mM potassium phosphate, pH 8.0, and 0.04 mM pyridoxal 5'-phosphate, at 37°C); Homo sapiens [Lima 2009]
- 0.026 s-1 for L-kynurenine (mutant enzyme N333T, in 30 mM potassium phosphate, pH 8.0, and 0.04 mM pyridoxal 5'-phosphate, at 37°C); Homo sapiens [Lima 2009]
- 0.05 s-1 for 2-amino-4-(2-methoxyphenyl)-4-oxobutanoic acid (at 37°C in 0.04 M potassium phosphate, pH 7.8); Pseudomonas fluorescens [Kumar 2010]
- 0.06 s-1 for 2-fluorobenzoyl-DL-alanine (at 37°C in 0.04 M potassium phosphate, pH 7.8); Pseudomonas fluorescens [Kumar 2010]
- 0.069 s-1 for L-kynurenine (pH 8.0, 37°C, mutant enzyme S36A); Pseudomonas fluorescens [Phillips 2019]
- 0.08 s-1 for 2-amino-4-(2-chlorophenyl)-4-oxobutanoic acid (at 37°C in 0.04 M potassium phosphate, pH 7.8); Pseudomonas fluorescens [Kumar 2010]
- 0.1 s-1 for O-benzoyl-L-serine (enzyme mutant Y226F, pH 8.0, 37°C); Pseudomonas fluorescens [Phillips 2014]
- 0.1 s-1 for O-benzoyl-L-serine (pH 8.0, 37°C, mutant enzyme Y226F); Pseudomonas fluorescens [Phillips 2019]
- 0.23 s-1 for 3,5-dibromo-L-kynurenine (pH 8.0, 37°C, recombinant enzyme); Pseudomonas fluorescens [Maitrani 2013]
- 0.23 s-1 for 3-fluoro-DL-kynurenine (pH 8.0, 37°C, recombinant enzyme); Homo sapiens [Maitrani 2013]
- 0.23 s-1 for L-kynurenine (pH 8.0, 37°C, recombinant enzyme); Homo sapiens [Maitrani 2013]
- 0.23 s-1 for L-kynurenine (wild type enzyme, in 30 mM potassium phosphate, pH 8.0, and 0.04 mM pyridoxal 5'-phosphate, at 37°C); Homo sapiens [Lima 2009]
- 0.33 s-1 for 3-methyl-DL-kynurenine (pH 8.0, 37°C, recombinant enzyme); Homo sapiens [Maitrani 2013]
- 0.38 s-1 for 2-amino-4-(4-methoxyphenyl)-4-oxobutanoic acid (at 37°C in 0.04 M potassium phosphate, pH 7.8); Pseudomonas fluorescens [Kumar 2010]
- 0.47 s-1 for 5-chloro-L-kynurenine (pH 8.0, 37°C, recombinant enzyme); Homo sapiens [Maitrani 2013]
- 0.63 s-1 for 5-bromo-L-kynurenine (pH 8.0, 37°C, recombinant enzyme); Homo sapiens [Maitrani 2013]
- 0.67 s-1 for 3-chloro-DL-kynurenine (pH 8.0, 37°C, recombinant enzyme); Homo sapiens [Maitrani 2013]
- 0.7 s-1 for (2S)-2-amino-4-oxo-4-phenylbutanoic acid (at pH 7.8); Pseudomonas fluorescens [Gawandi 2004]
- 0.7 s-1 for beta-benzoyl-L-alanine; Pseudomonas fluorescens [Gawandi 2004]
- 0.7 s-1 for beta-benzoyl-L-alanine (pH 8.0, 37°C, wild-type enzyme); Pseudomonas fluorescens [Phillips 2019]
- 0.71 s-1 for 3-chloro-DL-kynurenine (pH 8.0, 37°C, recombinant enzyme); Pseudomonas fluorescens [Maitrani 2013]
- 0.91 s-1 for beta-(4-methylbenzoyl)-DL-alanine (at 37°C in 0.04 M potassium phosphate, pH 7.8); Pseudomonas fluorescens [Kumar 2010]
- 1 s-1 for 3-hydroxy-L-kynurenine (pH 8.0, 37°C, recombinant enzyme); Pseudomonas fluorescens [Maitrani 2013]
- 1.2 s-1 for 3,5-dibromo-L-kynurenine (pH 8.0, 37°C, recombinant enzyme); Homo sapiens [Maitrani 2013]
- 1.3 s-1 for 5-bromo-3-chloro-DL-kynurenine (pH 8.0, 37°C, recombinant enzyme); Homo sapiens [Maitrani 2013]
- 1.5 s-1 for 3-methyl-DL-kynurenine (pH 8.0, 37°C, recombinant enzyme); Pseudomonas fluorescens [Maitrani 2013]
- 1.7 s-1 for O-benzoyl-L-serine (pH 8.0, 37°C, mutant enzyme S36A); Pseudomonas fluorescens [Phillips 2019]
- 1.83 s-1 for beta-(4-chlorobenzoyl)-DL-alanine (at 37°C in 0.04 M potassium phosphate, pH 7.8); Pseudomonas fluorescens [Kumar 2010]
- 1.9 s-1 for 3-bromo-L-kynurenine (pH 8.0, 37°C, recombinant enzyme); Homo sapiens [Maitrani 2013]
- 11 s-1 for 3-bromo-L-kynurenine (pH 8.0, 37°C, recombinant enzyme); Pseudomonas fluorescens [Maitrani 2013]
- 11.9 s-1 for 5-bromo-L-kynurenine (pH 8.0, 37°C, recombinant enzyme); Pseudomonas fluorescens [Maitrani 2013]
- 16 s-1 for L-kynurenine; Pseudomonas fluorescens [Gawandi 2004]
- 16 s-1 for L-kynurenine (at pH 7.8); Pseudomonas fluorescens [Gawandi 2004]
- 16 s-1 for L-kynurenine (pH 8.0, 37°C, recombinant enzyme); Pseudomonas fluorescens [Maitrani 2013]
- 16 s-1 for L-kynurenine (pH 8.0, 37°C, wild-type enzyme); Pseudomonas fluorescens [Phillips 2019]
- 16 s-1 for L-kynurenine (wild-type enzyme, pH 8.0, 37°C); Pseudomonas fluorescens [Phillips 2014]
- 2.5 s-1 for O-benzoyl-L-serine (pH 8.0, 37°C, wild-type enzyme); Pseudomonas fluorescens [Phillips 2019]
- 2.5 s-1 for O-benzoyl-L-serine (wild-type enzyme, pH 8.0, 37°C); Pseudomonas fluorescens [Phillips 2014]
- 3.5 s-1 for 3-hydroxy-DL-kynurenine; Homo sapiens [Lima 2007]
- 3.5 s-1 for 3-hydroxy-L-kynurenine (pH 8.0, 37°C, recombinant enzyme); Homo sapiens [Maitrani 2013]
- 3.5 s-1 for 3-hydroxy-L-kynurenine (wild type enzyme, in 30 mM potassium phosphate, pH 8.0, and 0.04 mM pyridoxal 5'-phosphate, at 37°C); Homo sapiens [Lima 2009]
- 6.3 s-1 for 5-bromo-3-chloro-DL-kynurenine (pH 8.0, 37°C, recombinant enzyme); Pseudomonas fluorescens [Maitrani 2013]
- 6.9 s-1 for 3-fluoro-DL-kynurenine (pH 8.0, 37°C, recombinant enzyme); Pseudomonas fluorescens [Maitrani 2013]
- 8.7 s-1 for 5-chloro-L-kynurenine (pH 8.0, 37°C, recombinant enzyme); Pseudomonas fluorescens [Maitrani 2013]

kcat/KM:
- 0.0041 mM-1 s-1 for O-benzoyl-L-serine (enzyme mutant Y226F, pH 8.0, 37°C); Pseudomonas fluorescens [Phillips 2014]
- 0.019 mM-1 s-1 for beta-(4-trifluoromethylbenzoyl)-DL-alanine (at 37°C in 0.04 M potassium phosphate, pH 7.8); Pseudomonas fluorescens [Kumar 2010]
- 0.041 mM-1 s-1 for O-benzoyl-L-serine (pH 8.0, 37°C, mutant enzyme Y226F); Pseudomonas fluorescens [Phillips 2019]
- 0.465 mM-1 s-1 for L-kynurenine (pH 8.0, 37°C, recombinant enzyme); Homo sapiens [Maitrani 2013]
- 0.53 mM-1 s-1 for L-kynurenine (enzyme mutant Y226F, pH 8.0, 37°C); Pseudomonas fluorescens [Phillips 2014]
- 0.53 mM-1 s-1 for L-kynurenine (pH 8.0, 37°C, mutant enzyme Y226F); Pseudomonas fluorescens [Phillips 2019]
- 1.1 mM-1 s-1 for 5-chloro-L-kynurenine (pH 8.0, 37°C, recombinant enzyme); Homo sapiens [Maitrani 2013]
- 1.4 mM-1 s-1 for 2-amino-4-(2-methoxyphenyl)-4-oxobutanoic acid (at 37°C in 0.04 M potassium phosphate, pH 7.8); Pseudomonas fluorescens [Kumar 2010]
- 1.5 mM-1 s-1 for 5-bromo-L-kynurenine (pH 8.0, 37°C, recombinant enzyme); Homo sapiens [Maitrani 2013]
- 1.6 mM-1 s-1 for 2-amino-4-(4-methoxyphenyl)-4-oxobutanoic acid (at 37°C in 0.04 M potassium phosphate, pH 7.8); Pseudomonas fluorescens [Kumar 2010]
- 1.7 mM-1 s-1 for 2-fluorobenzoyl-DL-alanine (at 37°C in 0.04 M potassium phosphate, pH 7.8); Pseudomonas fluorescens [Kumar 2010]
- 1.8 mM-1 s-1 for 3-methyl-DL-kynurenine (pH 8.0, 37°C, recombinant enzyme); Homo sapiens [Maitrani 2013]
- 11 mM-1 s-1 for 3-chloro-DL-kynurenine (pH 8.0, 37°C, recombinant enzyme); Pseudomonas fluorescens [Maitrani 2013]
- 11 mM-1 s-1 for O-benzoyl-L-serine (pH 8.0, 37°C, wild-type enzyme); Pseudomonas fluorescens [Phillips 2019]
- 11 mM-1 s-1 for O-benzoyl-L-serine (wild-type enzyme, pH 8.0, 37°C); Pseudomonas fluorescens [Phillips 2014]
- 12 mM-1 s-1 for 2-amino-4-(2-chlorophenyl)-4-oxobutanoic acid (at 37°C in 0.04 M potassium phosphate, pH 7.8); Pseudomonas fluorescens [Kumar 2010]
- 123 mM-1 s-1 for 3-hydroxy-L-kynurenine (pH 8.0, 37°C, recombinant enzyme); Homo sapiens [Maitrani 2013]
- 18 mM-1 s-1 for beta-(4-chlorobenzoyl)-DL-alanine (at 37°C in 0.04 M potassium phosphate, pH 7.8); Pseudomonas fluorescens [Kumar 2010]
- 1800 mM-1 s-1 for 5-chloro-L-kynurenine (pH 8.0, 37°C, recombinant enzyme); Pseudomonas fluorescens [Maitrani 2013]
- 2.5 mM-1 s-1 for 3-hydroxy-L-kynurenine (pH 8.0, 37°C, recombinant enzyme); Pseudomonas fluorescens [Maitrani 2013]
- 2.7 mM-1 s-1 for 3-fluoro-DL-kynurenine (pH 8.0, 37°C, recombinant enzyme); Homo sapiens [Maitrani 2013]
- 20 mM-1 s-1 for L-kynurenine (pH 8.0, 37°C, mutant enzyme S36A); Pseudomonas fluorescens [Phillips 2019]
- 200 mM-1 s-1 for L-kynurenine (wild-type enzyme, pH 8.0, 37°C); Pseudomonas fluorescens [Phillips 2014]
- 21 mM-1 s-1 for 3,5-dibromo-L-kynurenine (pH 8.0, 37°C, recombinant enzyme); Pseudomonas fluorescens [Maitrani 2013]
- 22 mM-1 s-1 for 3-methyl-DL-kynurenine (pH 8.0, 37°C, recombinant enzyme); Pseudomonas fluorescens [Maitrani 2013]
- 22 mM-1 s-1 for 5-bromo-3-chloro-DL-kynurenine (pH 8.0, 37°C, recombinant enzyme); Pseudomonas fluorescens [Maitrani 2013]
- 24 mM-1 s-1 for O-benzoyl-L-serine (pH 8.0, 37°C, mutant enzyme S36A); Pseudomonas fluorescens [Phillips 2019]
- 28 mM-1 s-1 for beta-(4-methylbenzoyl)-DL-alanine (at 37°C in 0.04 M potassium phosphate, pH 7.8); Pseudomonas fluorescens [Kumar 2010]
- 3300 mM-1 s-1 for 5-bromo-L-kynurenine (pH 8.0, 37°C, recombinant enzyme); Pseudomonas fluorescens [Maitrani 2013]
- 4.4 mM-1 s-1 for 3-bromo-L-kynurenine (pH 8.0, 37°C, recombinant enzyme); Homo sapiens [Maitrani 2013]
- 5.5 mM-1 s-1 for 3-bromo-L-kynurenine (pH 8.0, 37°C, recombinant enzyme); Pseudomonas fluorescens [Maitrani 2013]
- 6.5 mM-1 s-1 for 5-bromo-3-chloro-DL-kynurenine (pH 8.0, 37°C, recombinant enzyme); Homo sapiens [Maitrani 2013]
- 600 mM-1 s-1 for L-kynurenine (pH 8.0, 37°C, recombinant enzyme); Pseudomonas fluorescens [Maitrani 2013]
- 630 mM-1 s-1 for L-kynurenine (pH 8.0, 37°C, wild-type enzyme); Pseudomonas fluorescens [Phillips 2019]
- 7.9 mM-1 s-1 for 3,5-dibromo-L-kynurenine (pH 8.0, 37°C, recombinant enzyme); Homo sapiens [Maitrani 2013]
- 8.2 mM-1 s-1 for 3-chloro-DL-kynurenine (pH 8.0, 37°C, recombinant enzyme); Homo sapiens [Maitrani 2013]
- 80 mM-1 s-1 for beta-benzoyl-L-alanine (pH 8.0, 37°C, wild-type enzyme); Pseudomonas fluorescens [Phillips 2019]
- 90 mM-1 s-1 for 3-fluoro-DL-kynurenine (pH 8.0, 37°C, recombinant enzyme); Pseudomonas fluorescens [Maitrani 2013]

Specific activity:
- 19 U/mg protein; Pseudomonas fluorescens [Gawandi 2004]
- poor activity in cells grown on arginine and on glucose, also in presence of L-tryptophan; Priestia megaterium [Bouknight 1975]
- 0.00001 µmol/min/mg (kidney, approximately); Mus musculus [Allegri 2003]
- 0.000018 µmol/min/mg (liver); Oryctolagus cuniculus [Allegri 2004]
- 0.000019 µmol/min/mg (liver of diet-induced hyperlipidemic animals); Oryctolagus cuniculus [Allegri 2004]
- 0.00002 µmol/min/mg (kidney); Oryctolagus cuniculus [Allegri 2004]
- 0.00002 µmol/min/mg (liver of normolipidemic animals); Oryctolagus cuniculus [Allegri 2004]
- 0.000021 µmol/min/mg (kidney of normolipidemic animals); Oryctolagus cuniculus [Allegri 2004]
- 0.000022 µmol/min/mg (kidney of diet-induced hyperlipidemic animals); Oryctolagus cuniculus [Allegri 2004]
- 0.00003 µmol/min/mg (liver, kidney, approximate values); Oryctolagus cuniculus [Allegri 2003]
- 0.00004 µmol/min/mg (liver, approximately); Mus musculus [Allegri 2003]
- 0.00006 µmol/min/mg (liver, kidney, approximate values); Rattus norvegicus [Allegri 2003]
- 0.00009 µmol/min/mg (liver, kidney, approximate values); Cavia porcellus [Allegri 2003]
- 0.0002 µmol/min/mg (liver); Rattus norvegicus [Okuno 1991]
- 0.0007 µmol/min/mg (liver); Homo sapiens [Okuno 1991]
- 0.005 µmol/min/mg; Rattus norvegicus [Knox 1952]
- 0.008-0.015 µmol/min/mg (pH 7.5, 37ºC); Homo sapiens [Fitzgerald 2001]
- 0.0178 µmol/min/mg; Rattus norvegicus [Soda 1979]
- 0.026 µmol/min/mg (liver); Suncus murinus [Okuno 1991]
- 0.164 µmol/min/mg (pH 7.9, 37ºC); Homo sapiens [Walsh 2002]
- 0.207 µmol/min/mg; Rattus norvegicus [Takeuchi 1980]
- 0.25 µmol/min/mg; Rattus norvegicus [Stevens 1985]
- 0.3 µmol/min/mg; Homo sapiens [Walsh 2003]
- 0.661 µmol/min/mg; Sus scrofa [Tanizawa 1979d]
- 1.2-2.2 µmol/min/mg (pH 7.5, 37ºC); Pseudomonas fluorescens [Fitzgerald 2001]
- 1.75 µmol/min/mg (3-hydroxy-DL-kynurenine); Homo sapiens [Lima 2007]
- 10 µmol/min/mg; Neurospora crassa, Pseudomonas marginalis [Jacoby 1953a, Kishore 1984]
- 10.3 µmol/min/mg (cells grown on L-alanine); Priestia megaterium [Bouknight 1975]
- 12.56 µmol/min/mg; Neurospora crassa [Tanizawa 1979b]
- 16.6 µmol/min/mg; Pseudomonas fluorescens [Koushik 1997]
- 2.49 µmol/min/mg; Neurospora crassa [Tanizawa 1976]
- 31.25 µmol/min/mg (cells grown on L-tryptophan); Priestia megaterium [Bouknight 1975]
- 4.4 µmol/min/mg (cells grown on L-asparagine); Priestia megaterium [Bouknight 1975]
- 68.3 µmol/min/mg; Sus scrofa [Wiss 1956]
- 8.8 µmol/min/mg (cells grown on L-arginine); Priestia megaterium [Bouknight 1975]

Function:
- modeling of 3,5-dibromo-L-kynurenine in the active site of the human enzyme; Homo sapiens [Maitrani 2013]
- metabolism (the enzyme is a key enzyme in the kynurenine pathway of tryptophan catabolism in both bacteria and animals, and catalyzes the unique beta,gamma-cleavage of aryl substituted gamma-keto-alpha-amino acids); Homo sapiens, Pseudomonas fluorescens [Maitrani 2013]
- metabolism (the role of the enzyme (KYNU) in cancer cell proliferation, tumour growth and development is evaluated by MTT assay, soft agar colony formation assay and xenograft mouse models. Among 137 primary breast cancer tissues, 46.7% (64/137) have high KYNU expression while 53.3% have low KYNU expression. The expression of KYNU is positively correlated with the expressions of biomarkers ER, PR and E-cad, while negatively associated with tumour grade, tumour stage and the expressions of biomarker HER2 and Ki-67. Overexpression of KYNU significantly inhibits cell proliferation in cell culture, colony formation in soft agar and xenograft BC development in NOD/SCID mice. Kynureninase suppresses breast cancer cell proliferation, tumour growth and development); Homo sapiens [Liu 2019]
- physiological function (kynureninase may function as a tumour suppressor in breast cancer); Homo sapiens [Liu 2019]

Source tissue:
- adrenal gland; Homo sapiens, Rattus norvegicus, Suncus murinus [Okuno 1991]
- brain; Mus musculus, Homo sapiens, Rattus norvegicus, Suncus murinus, Oryctolagus cuniculus, Meriones unguiculatus [Soda 1979, Okuno 1991, Carpenedo 1994, Moroni 1996, Giordani 1996, Fujigaki 1998]
- culture condition:L-tryptophan-grown cell (cells grown in a medium containing L-tryptophan as the sole carbon, nitrogen, and energy source); Priestia megaterium [Bouknight 1975]
- culture medium; Pseudomonas fluorescens [Gawandi 2004, Fitzgerald 2001]
- heart; Homo sapiens, Rattus norvegicus, Suncus murinus [Okuno 1991]
- intestinal muscle; Homo sapiens, Rattus norvegicus, Suncus murinus [Okuno 1991]
- kidney; Homo sapiens, Rattus norvegicus, Suncus murinus, Cavia porcellus, Mus musculus, Oryctolagus cuniculus [Okuno 1991, Allegri 2003]
- kidney (enzyme activity does not change significantly as compared to controls); Oryctolagus cuniculus [Allegri 2004]
- kidney (enzyme activity does not change significantly in normolipidemic and diet-induced hyperlipidemic animals as compared to controls); Oryctolagus cuniculus [Allegri 2004]
- kidney (enzyme activity is very low in newborn rats, but increases in rats of 2-3 months to 18 months of age, without an evident age-related pattern); Rattus norvegicus [Comai 2005]
- kidney (the catalytic activity of kynureninase is very low in most tissue with exception of liver and kidney); Homo sapiens [Christensen 2007]
- liver; Rattus norvegicus, Sus scrofa, Cavia porcellus, Mus musculus, Homo sapiens, Bos taurus, Canis lupus familiaris, Suncus murinus, Oryctolagus cuniculus, Meriones unguiculatus [Stevens 1985, Knox 1952, Wiss 1956, Soda 1979, Tanizawa 1979d, Takeuchi 1980, Shibata 1991, Okuno 1991, Carpenedo 1994, Moroni 1996, Fujigaki 1998, Drysdale 1998, Allegri 2003, Fitzgerald 2001, Walsh 2003, Pellicciari 2006]
- liver (enzyme activity declines with age, similar in newborns and 2-3 month-old rats, activity decreases markedly by ca. 60% and 70% at 12 and 18 months, respectively); Rattus norvegicus [Comai 2005]
- liver (enzyme activity significantly decreased only per g of fresh tissue as compared to controls); Oryctolagus cuniculus [Allegri 2004]
- liver (enzyme activity significantly decreased only per g of fresh tissue in the group of diet-induced hyperlipidemic animals as compared to controls); Oryctolagus cuniculus [Allegri 2004]
- liver (the catalytic activity of kynureninase is very low in most tissue with exception of liver and kidney); Homo sapiens [Christensen 2007]
- lung; Mus musculus, Homo sapiens, Rattus norvegicus, Suncus murinus, Oryctolagus cuniculus, Meriones unguiculatus [Soda 1979, Okuno 1991, Fujigaki 1998]
- malpighian tubule; Bombyx mori [Meng 2009]
- muscle; Rattus norvegicus, Suncus murinus [Okuno 1991]
- ovary; Homo sapiens [Okuno 1991]
- pancreas; Homo sapiens, Rattus norvegicus, Suncus murinus [Okuno 1991]
- placenta; Homo sapiens [Lima 2007]
- spleen; Homo sapiens, Rattus norvegicus, Suncus murinus [Okuno 1991]
- thymus; Suncus murinus [Okuno 1991]

References:
[Stevens 1985] Stevens, J.L. Isolation and characterization of a rat liver enzyme with both cysteine conjugate beta-lyase and kynureninase activity (1985), J. Biol. Chem., 260, 7945-7950.
[Jacoby 1953a] Jacoby, W.B.; Bonner, D.M. Kynureninase from Neurospora: Interaction of enzyme with substrates, coenzyme, and amines (1953), J. Biol. Chem., 205, 709-715.
[Jacoby 1953b] Jacoby, W.B.; Bonner, D.M. Kynureninase from Neurospora: Purification and properties (1953), J. Biol. Chem., 205, 699-707.
[Knox 1952] Knox, W.E. The relation of liver kynureninase to tryptophan metabolism in pyridoxine deficiency (1952), Biochem. J., 53, 379-385.
[Wiss 1956] Wiss, O.; Weber, F. Die Reindarstellung der Kynureninase (1956), Hoppe-Seyler's Z. Physiol. Chem., 304, 232-240.
[Moriguchi 1973b] Moriguchi, M.; Yamamoto, T.; Soda, K. Properties of crystalline Kynureninase from Pseudomonas marginalis (1973), Biochemistry, 12, 2969-2974.
[Shetty 1975] Shetty, A.S.; Gaertner, F.H. Kynureninase-type enzymes of Penicillium roqueforti, Aspergillus niger, Rhizopus stolonifer, and Pseudomonas fluorescens: Further evidence for distinct kynureninase and hydroxykynureninase activities (1975), J. Bacteriol., 122, 235-244.
[Tanizawa 1976] Tanizawa, K.; Yamamoto, T.; Soda, K. Crystalline inducible kynureninase of Neurospora crassa (1976), FEBS Lett., 70, 235-238.
[Tanizawa 1979a] Tanizawa, K.; Soda, K. The mechanism of kynurenine hydrolysis catalyzed by kynureninase (1979), J. Biochem., 86, 1199-1209.
[Tanizawa 1979b] Tanizawa, K.; Soda, K. Inducible and constitutive kynureninases. Control of the inducible enzyme activity by transamination and inhibition of the constitutive enzyme by 3-hydroxyanthranilate (1979), J. Biochem., 86, 499-508.
[Soda 1979] Soda, K.; Tanizawa, K. Kynureninases: Enzymological properties and regulation mechanism (1979), Adv. Enzymol. Relat. Areas Mol. Biol., 49, 1-40.
[Tanizawa 1979c] Tanizawa, K.; Soda, K. Comparison of inducible and constitutive kynureninases of Neurospora crassa (1979), J. Biochem., 85, 1367-1375.
[Tanizawa 1979d] Tanizawa, K.; Soda, K. Purification and properties of pig liver kynureninase (1979), J. Biochem., 85, 901-906.
[Takeuchi 1980] Takeuchi, F.; Otsuka, H.; Shibata, Y. Purification and properties of kynureninase from rat liver (1980), J. Biochem., 88, 987-994.
[Kishore 1984] Kishore, G.M. Mechanism-based inactivation of bacterial kynureninase by beta-substituted amino acids (1984), J. Biol. Chem., 259, 10669-10674.
[Shibata 1991] Shibata, Y.; Takeuchi, F.; Tsubouchi, R.; Haneda, M.; Ohta, T.; Nakatsuka, M.; Nisimoto, Y.; Tamai, T.; Nomura, S.; Fujimoto, H.; Sakata, M.; Maesaki, T.; Goda, K. On kynureninase activity (1991), Adv. Exp. Med. Biol., 294, 523-526.
[Okuno 1991] Okuno, E.; Kido, R. Kynureninase and kynurenine 3-hydroxylase in mammalian tissues (1991), Adv. Exp. Med. Biol., 294, 167-176.
[Carpenedo 1994] Carpenedo, R.; Chiarugi, A.; Russi, P.; Lombardi, G.; Carlำ, V.; Pellicciari, R.; Mattoli, L.; Moroni, F. Inhibitors of kynurenine hydroxylase and kynureninase increase cerebral formation of kynurenate and have sedative and anticonvulsant activities (1994), Neuroscience, 61, 237-244.
[Moroni 1996] Moroni, F.; Carpenedo, R.; Chiarugi, A. Kynurenine hydroxylase and kynureninase inhibitors as tools to study the role of kynurenine metabolites in the central nervous system (1996), Adv. Exp. Med. Biol., 398, 203-210.
[Giordani 1996] Giordani, A.; Corti, L.; Cini, M.; Marconi, M.; Pillan, A.; Ferrario, R.; Schwarcz, R.; Guidetti, P.; Speciale, C.; Varasi, M. Benzoylalanine analogues as inhibitors of rat brain kynureninase and kynurenine 3-hydroxylase (1996), Adv. Exp. Med. Biol., 398, 499-505.
[Koushik 1997] Koushik, S.V.; Sundararaju, B.; McGraw, R.A.; Phillips, R.S. Cloning, sequence, and expression of kynureninase from Pseudomonas fluorescens (1997), Arch. Biochem. Biophys., 34, 301-308.
[Fujigaki 1998] Fujigaki, S.; Saito, K.; Takemura, M.; Fujii, H.; Wada, H.; Noma, A.; Seishima, M. Species differences in L-tryptophan-kynurenine pathway metabolism: quantification of anthranilic acid and its related enzymes (1998), Arch. Biochem. Biophys., 358, 329-335.
[Drysdale 1998] Drysdale, M.J.; Reinhard, J.F. S-aryl cysteine S,S-dioxides as inhibitors of mammalian kynureninase (1998), Bioorg. Med. Chem. Lett., 8, 133-138.
[Allegri 2003] Allegri, G.; Bertazzo, A.; Biasiolo, M.; Costa, C.V.; Ragazzi, E. Kynurenine pathway enzymes in different species of animals (2003), Adv. Exp. Med. Biol., 527, 455-463.
[Gawandi 2004] Gawandi, V.B.; Liskey, D.; Lima, S.; Phillips, R.S. Reaction of Pseudomonas fluorescens kynureninase with beta-benzoyl-L-alanine: Detection of a new reaction intermediate and a change in rate-determining step (2004), Biochemistry, 43, 3230-3237.
[Fitzgerald 2001] Fitzgerald, D.H.; Muirhead, K.M.; Botting, N.P. A comparative study on the inhibition of human and bacterial kynureninase by novel bicyclic kynurenine analogues (2001), Bioorg. Med. Chem., 9, 983-989.
[Walsh 2003] Walsh, H.A.; O'Shea, K.C.; Botting, N.P. Comparative inhibition by substrate analogues 3-methoxy- and 3-hydroxydesaminokynurenine and an improved 3 step purification of recombinant human kynureninase (2003), BMC Biochem., 4, 13.
[Walsh 2002] Walsh, H.A.; Botting, N.P. Purification and biochemical characterization of some of the properties of recombinant human kynureninase (2002), Eur. J. Biochem., 269, 2069-2074.
[Heiss 2003] Heiss, C.; Anderson, J.; Phillips, R.S. Differential effects of bromination on substrates and inhibitors of kynureninase from Pseudomonas fluorescens (2003), Org. Biomol. Chem., 1, 288-295.
[Pellicciari 2006] Pellicciari, R.; Rizzo, R.C.; Costantino, G.; Marinozzi, M.; Amori, L.; Guidetti, P.; Wu, H.; Schwarcz, R. Modulators of the kynurenine pathway of tryptophan metabolism: synthesis and preliminary biological evaluation of (S)-4-(ethylsulfonyl)benzoylalanine, a potent and selective kynurenine aminotransferase II (KAT II) inhibitor (2006), ChemMedChem, 1, 528-531.
[Allegri 2004] Allegri, G.; Ragazzi, E.; Costa, C.V.; Caparrotta, L.; Biasiolo, M.; Comai, S.; Bertazzo, A. Tryptophan metabolism along the kynurenine pathway in diet-induced and genetic hypercholesterolemic rabbits (2004), Clin. Chim. Acta, 350, 41-49.
[Comai 2005] Comai, S.; Costa, C.V.; Ragazzi, E.; Bertazzo, A.; Allegri, G. The effect of age on the enzyme activities of tryptophan metabolism along the kynurenine pathway in rats (2005), Clin. Chim. Acta, 360, 67-80.
[Bouknight 1975] Bouknight, R.R.; Sadoff, H.L. Tryptophan catabolism in Bacillus megaterium (1975), J. Bacteriol., 121, 70-76.
[Lima 2007] Lima, S.; Khristoforov, R.; Momany, C.; Phillips, R.S. Crystal structure of Homo sapiens kynureninase (2007), Biochemistry, 46, 2735-2744.
[Christensen 2007] Christensen, M.; Duno, M.; Lund, A.M.; Skovby, F.; Christensen, E. Xanthurenic aciduria due to a mutation in KYNU encoding kynureninase (2007), J. Inherit. Metab. Dis., 30, 248-255.
[Meng 2009] Meng, Y.; Katsuma, S.; Mita, K.; Shimada, T. Abnormal red body coloration of the silkworm, Bombyx mori, is caused by a mutation in a novel kynureninase (2009), Genes Cells, 14, 129-140.
[Lima 2009] Lima, S.; Kumar, S.; Gawandi, V.; Momany, C.; Phillips, R.S. Crystal structure of the Homo sapiens kynureninase-3-hydroxyhippuric acid inhibitor complex: insights into the molecular basis of kynureninase substrate specificity (2009), J. Med. Chem., 52, 389-396.
[Kumar 2010] Kumar, S.; Gawandi, V.B.; Capito, N.; Phillips, R.S. Substituent effects on the reaction of beta-benzoylalanines with Pseudomonas fluorescens kynureninase (2010), Biochemistry, 49, 7913-7919.
[Maitrani 2013] Maitrani, C.; Phillips, R.S. Substituents effects on activity of kynureninase from Homo sapiens and Pseudomonas fluorescens (2013), Bioorg. Med. Chem., 21, 4670-4677.
[Phillips 2014] Phillips, R.S.; Scott, I.; Paulose, R.; Patel, A.; Barron, T.C. The phosphate of pyridoxal-5'-phosphate is an acid/base catalyst in the mechanism of Pseudomonas fluorescens kynureninase (2014), FEBS J., 281, 1100-1109.
[Phillips 2019] Phillips, R.; Crocker, M.; Lin, R.; Idowu, O.; McCannon, D.; Lima, S. The roles of Ser-36, Asp-132 and Asp-201 in the reaction of Pseudomonas fluorescens kynureninase (2019), Biochim. Biophys. Acta Proteins Proteom., 1867, 722-731 .
[Liu 2019] Liu, Y.; Feng, X.; Lai, J.; Yi, W.; Yang, J.; Du, T.; Long, X.; Zhang, Y.; Xiao, Y. A novel role of kynureninase in the growth control of breast cancer cells and its relationships with breast cancer (2019), J. Cell. Mol. Med., 23, 6700-6707 .